Biosynthesis of thaxtomin D, thaxtomin A, thaxtomin C, thaxtomin B in Streptomyces scabiei 87.22

Organism: Streptomyces scabiei 87.22 (NCBI taxon 680198)
Biosynthetic class: NRPS, Type I
Locus: FN554889.1, positions 3598008-3616472. Evidence linking the locus to the compound: Knock-out studies
Annotation: completeness unknown, quality questionable.

Compounds
- thaxtomin D
- thaxtomin A: SMILES CN1[C@H](C(=O)N([C@](C1=O)(CC2=CC(=CC=C2)O)O)C)CC3=CNC4=C3C(=CC=C4)[N+](=O)[O-]; database ids npatlas:NPA009094
- thaxtomin C: SMILES CN1[C@H](C(=O)N[C@H](C1=O)CC2=CC=CC=C2)CC3=CNC4=C3C(=CC=C4)[N+](=O)[O-]; database ids npatlas:NPA011131
- thaxtomin B: SMILES CN1[C@H](C(=O)N([C@](C1=O)(CC2=CC=CC=C2)O)C)CC3=CNC4=C3C(=CC=C4)[N+](=O)[O-]; database ids npatlas:NPA011698

Genes, in cluster order
- txtC (SCAB_31761, CBG70274.1; 395 aa, - strand): putative monooxygenase. predicted role: biosynthetic, additional; domains p450
- SCAB_31762 (48 aa, - strand): putative pseudogene (fragment)
- SCAB_31763 (79 aa, - strand): hypothetical protein
- txtH (SCAB_31771, CBG70277.1; 65 aa, - strand): putative MbtH-like antibiotic biosynthesis related protein. predicted role: biosynthetic, additional
- txtB (SCAB_31781, CBG70278.1; 1488 aa, - strand): thaxtomin synthetase B. predicted role: biosynthetic; domain order AMP-binding - nMT - PCP - Condensation_LCL
- txtA (SCAB_31791, CBG70279.1; 1458 aa, - strand): thaxtomin synthetase A. predicted role: biosynthetic; domain order AMP-binding - nMT - PCP - Condensation_LCL
- txtR (SCAB_31801, CBG70280.1; 282 aa, + strand): cellobiose-dependent regulator TxtR. predicted role: regulatory
- SCAB_31811 (81 aa, - strand): conserved hypothetical protein (fragment)
- SCAB_31812 (133 aa, + strand): conserved hypothetical protein (fragment)
- SCAB_31821 (CBG70283.1; 73 aa, - strand): hypothetical protein
- SCAB_31831 (CBG70284.1; 406 aa, + strand): putative P450-like protein. predicted role: biosynthetic, additional; domains p450
- txtD (SCAB_31841, CBG70285.1; 390 aa, + strand): putative oxygenase

Assembly line
Modules named Unk have no recorded position, so they may be out of order or listed twice.
Module Unk01 on txtA (NRPS type1): adenylation selecting phenylalanine [Structure-based inference [PMID 31282068]]
Module Unk02 on txtB (NRPS type1): adenylation selecting 4-nitrotryptophan [Structure-based inference [PMID 31282068]]

References: PMID 31282068